The C4-Dicarboxylate Uptake (Dcu) Family (TC 2.A.13)
====================================================

Transporter Classification Database family. Class 2: Electrochemical Potential-driven Transporters; subclass 2.A: Porters (uniporters, symporters, antiporters). Superfamily: IT Superfamily. 7 transport systems.

2.A.13.1.1  The anaerobic C4-dicarboxylate antiporter (aspartate:fumarate antiporter; 433 aas and 12 TMSs), DctA, can catalyze both uptake and exchange (Zientz et al. 1996). The DcuS-DcuR two component system (sensor kinase-response regulator) responds to C4-dicarboxylates in a process that requires formation of a complex of DcuS with C4-dicarboxylate transporter, DctA or DcuB (Wörner et al. 2018). DcuS is in the constitutive "on" state unless complexed with DctA, in which case it becomes fumarate-sensitive (Stopp et al. 2021).
Example: DcuA of E. coli (P0ABN5) [Proteobacteria]
Substrates: fumarate(2-), aspartate(2-)
Protein: dcuA (P0ABN5) - C4-dicarboxylate transporter DcuA - Escherichia coli (strain K12) - 11 TMS - Cell inner membrane / Multi-pass membrane protein
PMIDs: 8131924, 7961398, 7610040, 9278503, 16738553, 2987841, 3541901, 2656658, 9733683, 15919996
Pfam: PF03605

2.A.13.1.2  Anaerobic C4-dicarboxylate uptake/efflux porter, DcuB. Also catalyzes substrate:substrate antiport (fumarate:malate or fumarate:succinate antiport), but it is also a cosensor for the sensor kinase, DcuS (Kleefeld et al. 2009; Bauer et al. 2011; Chen et al. 2014) It has 12 established TMSs where the loop between TMSs 11 and 12 is the sensor. A central water-filled cavity may provide the transport pathway. The sensory domain of DcuB is composed of cytoplasmic loop XI/XII and a membrane integral region with the regulatory residues Thr396/Asp398 and Lys353. Also transports D-tartrate (Bauer et al. 2011; Kim et al. 2007). The DcuB-DcuS interaction has been reviewed (Unden et al. 2016). The DcuS-DcuR two component system (sensor kinase-response regulator) responds to C4-dicarboxylates in a process that requires formation of the complex of DcuS with C4-dicarboxylate transporters DctA or DcuB (Wörner et al. 2018).
Example: DcuB of E. coli (P0ABN9) [Proteobacteria]
Substrates: malate(2-), succinate(2-), fumarate(2-)
Protein: dcuB (P0ABN9) - Anaerobic C4-dicarboxylate transporter DcuB - Escherichia coli (strain K12) - 11 TMS - Cell inner membrane / Multi-pass membrane protein
PMIDs: 8131924, 7961398, 7610040, 9278503, 16738553, 2656658, 15919996
Pfam: PF03605

2.A.13.1.3  C4-dicarboxylate transporter, YhiT (probably transports succinate, fumarate, aspartate, asparagine, carbamoyl phosphate and dihydroorotate; Zaharik et al., 2007)
Example: YhiT of Salmonella enterica (Q8ZLD2) [Bacteria]
Substrates: succinate(2-), fumarate(2-), aspartate(2-), dihydroorotate, asparagine, carbamoyl phosphate
Protein: Q8ZLD2 - YhiT - Salmonella typhimurium - 11 TMS - Membrane / Multi-pass membrane protein
PMIDs: 11677609
Pfam: PF03605

2.A.13.1.4  Uncharacterized C4-dicarboxylic acid transporter of 445 aas and 11 TMSs.
Example: UP of Saccharothrix espanaensis [Actinobacteria]
Protein: K0K2U6 - C4-dicarboxylate membrane transporter - Saccharothrix espanaensis (strain ATCC 51144 / DSM 44229 / JCM 9112 / NBRC 15066 / NRRL 15764) - 11 TMS

2.A.13.1.5  Dicarboxylate transporter, DcuA of 445 aas and 11 TMSs. Takes up aspartate under low (0.3%) oxygen conditions; is regulated in response to oxygen and nitrate mediated by the RacR/RacS sensor kinase/response regulatory pair (Wösten et al. 2017).
Example: DcuA of Campylobacter jejuni
Substrates: aspartate(2-)
Protein: dcuA (Q0PC49) - Anaerobic C4-dicarboxylate transporter - Campylobacter jejuni subsp. jejuni serotype O:2 (strain ATCC 700819 / NCTC 11168) - 11 TMS - Cell inner membrane / Multi-pass membrane protein

2.A.13.1.6  Dicarboxylate transporter, DcuB of 474 aas and 11 TMSs. Takes up aspartate and secretes succinate. Subject to regulation in response to oxygen and nitrate, mediated by the sensor kinase/response regulator pair, RacR/RacS (Wösten et al. 2017).
Example: DcuB of Campylobacter jejuni
Substrates: succinate(2-), aspartate(2-)
Protein: dcuB (Q0PAK3) - Anaerobic C4-dicarboxylate transporter - Campylobacter jejuni subsp. jejuni serotype O:2 (strain ATCC 700819 / NCTC 11168) - 11 TMS - Cell inner membrane / Multi-pass membrane protein

2.A.13.2.1  Uncharacterized protein of 386 aas and 10 TMSs.
Example: UP of Cardinium endosymbiont cEper1 of Encarsia pergandiella [Bacteroidetes]
Protein: K0P0B6 - Uncharacterized protein - Cardinium endosymbiont cEper1 of Encarsia pergandiella - 10 TMS